Arecoline
organism not stated, Comparative Toxicogenomics Database, MeSH D001115

Interactions in context:
- CHRM2 protein affects the susceptibility to Arecoline (PMID 1458168)
